Protoporphyrin-IX biosynthesis in Ectopseudomonas mendocina (strain ymp) (Pseudomonas mendocina)

Class: Porphyrin-containing compound metabolism

Sub-pathway: 5-aminolevulinate from L-glutamyl-tRNA(Glu)
Step 1 of 2: Glutamyl-tRNA reductase, gene hemA (Pmen_1059), UniProt A4XR60, EC 1.2.1.70
  (S)-4-amino-5-oxopentanoate + tRNA(Glu) + NADP(+) = L-glutamyl-tRNA(Glu) + NADPH + H(+) [RHEA:12344]
  Function: Catalyzes the NADPH-dependent reduction of glutamyl-tRNA(Glu) to glutamate 1-semialdehyde (GSA).
  Evidence for the pathway: by sequence model
Step 2 of 2: Glutamate-1-semialdehyde 2,1-aminomutase, gene hemL (Pmen_3774), UniProt A4XYV6, EC 5.4.3.8
  (S)-4-amino-5-oxopentanoate = 5-aminolevulinate [RHEA:14265]
  Cofactors: pyridoxal 5'-phosphate
  Location: Cytoplasm
  Evidence for the pathway: by sequence model

Sub-pathway: coproporphyrinogen-III from 5-aminolevulinate
Step 4 of 4: Uroporphyrinogen decarboxylase, gene hemE (Pmen_0552), UniProt A4XPQ6, EC 4.1.1.37
  uroporphyrinogen III + 4 H(+) = coproporphyrinogen III + 4 CO2 [RHEA:19865]
  Location: Cytoplasm
  Evidence for the pathway: by sequence model

Sub-pathway: protoporphyrinogen-IX from coproporphyrinogen-III (O2 route)
Step 1 of 1: Oxygen-dependent coproporphyrinogen-III oxidase, gene hemF (Pmen_0060), UniProt A4XNB8, EC 1.3.3.3
  coproporphyrinogen III + O2 + 2 H(+) = protoporphyrinogen IX + 2 CO2 + 2 H2O [RHEA:18257]
  Cofactors: a divalent metal cation
  Location: Cytoplasm
  Evidence for the pathway: by sequence model
